Cadmium Chloride (part 30 of 32)
Mus musculus, Comparative Toxicogenomics Database, MeSH D019256

- Cadmium Chloride results in increased hydrogen peroxide biosynthetic process, in Testis (PMID 21337715)
- Cadmium Chloride results in increased hydrogen peroxide biosynthetic process, in Cholinergic Neurons, Cell Line, Tumor (PMID 29253600)
- Quercetin inhibits the reaction [Cadmium Chloride results in increased hydrogen peroxide biosynthetic process], in Testis (PMID 21337715)
- Cadmium Chloride affects hydrogen peroxide metabolic process, in Testis, Cell Line, Transformed (PMID 36731763)
- [Cadmium Chloride affects hydrogen peroxide metabolic process] which results in increased export of Hydrogen Peroxide, in Testis, Cell Line, Transformed, Extracellular Fluid (PMID 36731763)
- [Cadmium Chloride results in increased abundance of Cadmium] which results in increased hydrogen peroxide metabolic process, in Serum (PMID 31876186)
- [[Cadmium Chloride results in increased abundance of Cadmium] which results in increased hydrogen peroxide metabolic process] which results in increased abundance of Hydrogen Peroxide, in Serum (PMID 31876186)
- Curcumin inhibits the reaction [[[Cadmium Chloride results in increased abundance of Cadmium] which results in increased hydrogen peroxide metabolic process] which results in increased abundance of Hydrogen Peroxide], in Serum (PMID 31876186)
- [Cadmium Chloride results in increased abundance of Cadmium] which affects hydrogen sulfide metabolic process, in Myoblasts, Cell Line, Transformed (PMID 31048218)
- [Cadmium Chloride results in increased abundance of Cadmium] which affects hydrogen sulfide metabolic process, in Tibia, Muscle, Skeletal (PMID 31048218)
- [[Cadmium Chloride results in increased abundance of Cadmium] which affects hydrogen sulfide metabolic process] which results in increased abundance of Hydrogen Sulfide, in Myoblasts, Cell Line, Transformed (PMID 31048218)
- [[Cadmium Chloride results in increased abundance of Cadmium] which affects hydrogen sulfide metabolic process] which results in increased abundance of Hydrogen Sulfide, in Tibia, Muscle, Skeletal (PMID 31048218)
- Cadmium Chloride affects inflammatory response, in Duodenum (PMID 23503628)
- Cadmium Chloride affects inflammatory response, in Ileum (PMID 23503628)
- Cadmium Chloride affects inflammatory response, in Colon (PMID 23503628)
- [Cadmium Chloride results in increased abundance of Cadmium] which results in increased inflammatory response, in Lung (PMID 37022104)
- Cadmium Chloride results in increased inflammatory response, in Liver (PMID 30375035, 35183672)
- Polystyrenes promotes the reaction [[Cadmium Chloride results in increased abundance of Cadmium] which results in increased inflammatory response], in Lung (PMID 37022104)
- [Cadmium Chloride results in increased abundance of Cadmium] which results in decreased inhibin secretion, in Serum (PMID 28119612)
- Polydeoxyribonucleotides inhibits the reaction [[Cadmium Chloride results in increased abundance of Cadmium] which results in decreased inhibin secretion], in Serum (PMID 28119612)
- Cadmium Chloride inhibits the reaction [Virulence Factors results in decreased inhibitory postsynaptic potential], in Prefrontal Cortex, Pyramidal Cells (PMID 26993829)
- Cadmium Chloride results in decreased inhibitory postsynaptic potential, in Prefrontal Cortex, Pyramidal Cells (PMID 26993829)
- [Cadmium Chloride results in increased abundance of Cadmium] which results in decreased iron ion binding, in Body Regions (PMID 32645461)
- [Cadmium Chloride results in increased abundance of Cadmium] which affects iron ion homeostasis, in Lung (PMID 37022104)
- [[Cadmium Chloride results in increased abundance of Cadmium] which affects iron ion homeostasis] which results in increased abundance of Iron, in Lung (PMID 37022104)
- Polystyrenes inhibits the reaction [[[Cadmium Chloride results in increased abundance of Cadmium] which affects iron ion homeostasis] which results in increased abundance of Iron], in Lung (PMID 37022104)
- [Cadmium Chloride co-treated with methylmercuric chloride] results in increased kidney development, in Kidney (PMID 30629257)
- [Cadmium Chloride results in increased abundance of Cadmium] which results in increased labyrinthine layer development, in Embryo, Mammalian, Placenta (PMID 35770551)
- Cadmium Chloride results in increased lactate biosynthetic process, in Sertoli Cells, Cell Line (PMID 30615929)
- Cadmium Chloride results in increased lactate dehydrogenase activity, in Hepatocytes (PMID 16555952)
- Cadmium Chloride results in increased lactate dehydrogenase activity, in Sertoli Cells, Cell Line (PMID 30615929)
- Cadmium Chloride results in increased lactate dehydrogenase activity, in Lung, Epithelial Cells, Cell Line, Transformed, Extracellular Fluid (PMID 39587603)
- Cadmium Chloride results in increased lactate dehydrogenase activity, in Liver, Hepatocytes, Cell Line (PMID 38241915)
- Choline inhibits the reaction [Cadmium Chloride results in increased lactate dehydrogenase activity], in Liver, Hepatocytes, Cell Line (PMID 38241915)
- TFAM inhibits the reaction [Cadmium Chloride results in increased lactate dehydrogenase activity], in Liver, Hepatocytes, Cell Line (PMID 38241915)
- Cadmium Chloride results in decreased lactate metabolic process, in Kidney Tubules, Proximal (PMID 26235813)
- [Cadmium Chloride results in increased abundance of Cadmium] which affects lactate metabolic process, in Insulin-Secreting Cells, Cells, Cultured (PMID 33038468)
- [[Cadmium Chloride results in increased abundance of Cadmium] which affects lactate metabolic process] which results in increased abundance of Lactic Acid, in Insulin-Secreting Cells, Cells, Cultured (PMID 33038468)
- [Acetylcysteine co-treated with baicalin] inhibits the reaction [Cadmium Chloride results in increased lactic acid secretion], in Blood, Serum, Liver, Hepatocytes, Cell Line (PMID 38241915)
- [Cadmium Chloride results in increased abundance of Cadmium] which results in increased lactic acid secretion, in Lung (PMID 32917723)
- Cadmium Chloride results in increased lactic acid secretion, in Sertoli Cells, Cell Line (PMID 30615929)
- Cadmium Chloride results in increased lactic acid secretion, in Blood, Serum, Liver, Hepatocytes, Cell Line (PMID 38241915)
- Choline inhibits the reaction [Cadmium Chloride results in increased lactic acid secretion], in Liver, Hepatocytes, Cell Line (PMID 38241915)
- Cadmium Chloride results in decreased L-ascorbic acid biosynthetic process, in Testis (PMID 17624921)
- ebselen affects the reaction [Cadmium Chloride results in decreased L-ascorbic acid biosynthetic process], in Testis (PMID 17624921)
- [Cadmium Chloride results in increased abundance of Cadmium] which affects L-ascorbic acid metabolic process, in Testis (PMID 34791780)
- [[Cadmium Chloride results in increased abundance of Cadmium] which affects L-ascorbic acid metabolic process] which results in decreased abundance of Ascorbic Acid, in Testis (PMID 34791780)
- caffeic acid phenethyl ester inhibits the reaction [[[Cadmium Chloride results in increased abundance of Cadmium] which affects L-ascorbic acid metabolic process] which results in decreased abundance of Ascorbic Acid], in Testis (PMID 34791780)
- [Cadmium Chloride results in increased abundance of Cadmium] which results in increased L-aspartate:2-oxoglutarate aminotransferase activity, in Serum (PMID 33359024)
- Cadmium Chloride results in increased L-aspartate:2-oxoglutarate aminotransferase activity, in Plasma (PMID 17624921)
- Cadmium Chloride results in decreased learning or memory, in Hippocampus (PMID 29029324)
- [Cadmium Chloride results in increased abundance of Cadmium] which results in decreased learning or memory, in CA1 Region, Hippocampal, Neurons (PMID 38579196)
- [Cadmium Chloride results in increased abundance of Cadmium] which results in increased leukocyte migration involved in inflammatory response, in Liver (PMID 33359024)
- [Cadmium Chloride results in increased abundance of Cadmium] which results in increased leukocyte migration involved in inflammatory response, in Lung (PMID 39396604)
- [[Cadmium Chloride results in increased abundance of Cadmium] which results in increased leukocyte migration involved in inflammatory response] which results in increased macrophage migration, in Lung (PMID 39396604)
- [[Cadmium Chloride results in increased abundance of Cadmium] which results in increased leukocyte migration involved in inflammatory response] which results in increased neutrophil migration, in Lung (PMID 39396604)
- Cadmium Chloride results in increased leukocyte migration involved in inflammatory response, in Lung (PMID 39587603)
- RU.521 inhibits the reaction [Cadmium Chloride results in increased leukocyte migration involved in inflammatory response], in Lung (PMID 39587603)
- Cadmium Chloride results in decreased linoleic acid metabolic process, in Liver (PMID 37482320)
- Acetylcysteine inhibits the reaction [Cadmium Chloride results in increased lipid catabolic process], in Cholinergic Neurons, Cell Line, Tumor (PMID 29253600)
- Ascorbic Acid inhibits the reaction [Cadmium Chloride results in increased lipid catabolic process], in Brain (PMID 18548748)
- [Cadmium Chloride results in increased abundance of Cadmium] which affects lipid catabolic process, in Kidney (PMID 33398418)
- [Cadmium Chloride results in increased abundance of Cadmium] which affects lipid catabolic process, in Hippocampus (PMID 32735850)
- [[Cadmium Chloride results in increased abundance of Cadmium] which affects lipid catabolic process] which results in increased abundance of 4-hydroxy-2-nonenal, in Kidney (PMID 33398418)
- [[Cadmium Chloride results in increased abundance of Cadmium] which affects lipid catabolic process] which results in increased abundance of Malondialdehyde, in Hippocampus (PMID 32735850)
- Cadmium Chloride results in increased lipid catabolic process, in Liver (PMID 25502771)
- Cadmium Chloride results in increased lipid catabolic process, in Kidney (PMID 25502771)
- Cadmium Chloride results in increased lipid catabolic process, in Testis (PMID 17624921, 21337715, 22828241)
- Cadmium Chloride results in increased lipid catabolic process, in Plasma (PMID 24662163, 25502771)
- Cadmium Chloride results in increased lipid catabolic process, in Heart (PMID 25502771)
- Cadmium Chloride results in increased lipid catabolic process, in Cholinergic Neurons, Cell Line, Tumor (PMID 29253600)
- Cadmium Chloride results in increased lipid catabolic process, in Brain (PMID 18548748)
- Curcumin inhibits the reaction [[[Cadmium Chloride results in increased abundance of Cadmium] which affects lipid catabolic process] which results in increased abundance of Malondialdehyde], in Hippocampus (PMID 32735850)
- Curcumin inhibits the reaction [Cadmium Chloride results in increased lipid catabolic process], in Plasma (PMID 24662163)
- ebselen inhibits the reaction [Cadmium Chloride results in increased lipid catabolic process], in Testis (PMID 17624921)
- gamma-oryzanol inhibits the reaction [Cadmium Chloride results in increased lipid catabolic process], in Testis (PMID 23395783)
- NFE2L2 protein affects the reaction [[[Cadmium Chloride results in increased abundance of Cadmium] which affects lipid catabolic process] which results in increased abundance of 4-hydroxy-2-nonenal], in Kidney (PMID 33398418)
- Pioglitazone inhibits the reaction [[[Cadmium Chloride results in increased abundance of Cadmium] which affects lipid catabolic process] which results in increased abundance of Malondialdehyde], in Hippocampus (PMID 32735850)
- Quercetin inhibits the reaction [Cadmium Chloride results in increased lipid catabolic process], in Testis (PMID 21337715)
- Taurine inhibits the reaction [Cadmium Chloride results in increased lipid catabolic process], in Brain (PMID 18548748)
- tetrahydrocurcumin inhibits the reaction [Cadmium Chloride results in increased lipid catabolic process], in Plasma (PMID 25502771)
- tetrahydrocurcumin inhibits the reaction [Cadmium Chloride results in increased lipid catabolic process], in Heart (PMID 25502771)
- tetrahydrocurcumin inhibits the reaction [Cadmium Chloride results in increased lipid catabolic process], in Liver (PMID 25502771)
- tetrahydrocurcumin inhibits the reaction [Cadmium Chloride results in increased lipid catabolic process], in Kidney (PMID 25502771)
- [Cadmium Chloride results in increased abundance of Cadmium] which results in increased lipid droplet formation, in Liver (PMID 37236586)
- Cadmium Chloride results in increased lipid droplet formation, in Liver (PMID 35183672, 39418721)
- METTL3 protein inhibits the reaction [[Cadmium Chloride results in increased abundance of Cadmium] which results in increased lipid droplet formation], in Liver (PMID 37236586)
- PPP2R1A protein affects the reaction [Cadmium Chloride results in increased lipid droplet formation], in Liver (PMID 35183672)
- [Cadmium Chloride results in increased abundance of Cadmium] which affects lipid homeostasis, in Lung (PMID 30529385)
- [Cadmium Chloride co-treated with Potassium Dichromate] results in increased lipid oxidation, in Serum (PMID 25409916)
- [Cadmium Chloride co-treated with Potassium Dichromate] results in increased lipid oxidation, in Liver (PMID 25409916)
- [[Cadmium Chloride co-treated with Potassium Dichromate] results in increased lipid oxidation] which results in increased chemical synthesis of Malondialdehyde, in Serum (PMID 25409916)
- [[Cadmium Chloride co-treated with Potassium Dichromate] results in increased lipid oxidation] which results in increased chemical synthesis of Malondialdehyde, in Liver (PMID 25409916)
- [Cadmium Chloride results in increased abundance of Cadmium] which results in increased lipid oxidation, in Serum (PMID 31876186)
- [[Cadmium Chloride results in increased abundance of Cadmium] which results in increased lipid oxidation] which results in increased abundance of Malondialdehyde, in Serum (PMID 31876186)
- Cadmium Chloride results in increased lipid oxidation, in Serum (PMID 25409916)
- Cadmium Chloride results in increased lipid oxidation, in Liver (PMID 25409916)
- Cadmium Chloride results in increased lipid oxidation, in Testis (PMID 31650475)
- [Cadmium Chloride results in increased lipid oxidation] which results in increased chemical synthesis of Malondialdehyde, in Serum (PMID 25409916)
- [Cadmium Chloride results in increased lipid oxidation] which results in increased chemical synthesis of Malondialdehyde, in Liver (PMID 25409916)
- Curcumin inhibits the reaction [[[Cadmium Chloride results in increased abundance of Cadmium] which results in increased lipid oxidation] which results in increased abundance of Malondialdehyde], in Serum (PMID 31876186)
- Curcumin inhibits the reaction [Cadmium Chloride results in increased lipid oxidation], in Testis (PMID 31650475)
- [HTT gene mutant form results in increased susceptibility to Cadmium Chloride] which results in increased lipid oxidation, in Corpus Striatum, Neurons, Cell Line (PMID 30399392)
- [[HTT gene mutant form results in increased susceptibility to Cadmium Chloride] which results in increased lipid oxidation] which results in increased abundance of Malondialdehyde, in Corpus Striatum, Neurons, Cell Line (PMID 30399392)
- Cadmium Chloride results in increased lipopolysaccharide biosynthetic process, in Serum (PMID 26352046)
- [Cadmium Chloride results in increased abundance of Cadmium] which affects liver development, in Embryo, Mammalian, Liver (PMID 35770551)
- [Cadmium Chloride results in increased abundance of Cadmium] which results in decreased locomotion involved in locomotory behavior (PMID 32735850)
- [CTH protein affects the susceptibility to [Cadmium Chloride results in increased abundance of Cadmium]] which affects locomotion involved in locomotory behavior (PMID 31166132)
- Curcumin inhibits the reaction [[Cadmium Chloride results in increased abundance of Cadmium] which results in decreased locomotion involved in locomotory behavior] (PMID 32735850)
- [NFE2L2 protein affects the susceptibility to [Cadmium Chloride results in increased abundance of Cadmium]] which affects locomotion involved in locomotory behavior (PMID 31166132)
- Pioglitazone inhibits the reaction [[Cadmium Chloride results in increased abundance of Cadmium] which results in decreased locomotion involved in locomotory behavior] (PMID 32735850)
- [Cadmium Chloride results in increased abundance of Cadmium] which affects lung growth, in Embryo, Mammalian, Lung (PMID 35770551)
- bafilomycin A1 inhibits the reaction [[Cadmium Chloride results in increased abundance of Cadmium] which results in increased lysosomal lumen acidification], in Liver, Cell Line (PMID 31862506)
- [Cadmium Chloride results in increased abundance of Cadmium] which results in increased lysosomal lumen acidification, in Liver, Cell Line (PMID 31862506)
- Acetylcysteine inhibits the reaction [Cadmium Chloride results in increased lysosome organization], in Brain, Neurons (PMID 24299490)
- Cadmium Chloride results in increased lysosome organization, in Brain, Neurons (PMID 24299490)
- [Cadmium Chloride results in increased abundance of Cadmium] which results in increased macrophage activation, in Liver (PMID 33359024)
- [Cadmium Chloride results in increased abundance of Cadmium] which results in increased macrophage activation, in Lung (PMID 32917723)
- [Cadmium Chloride results in increased abundance of Cadmium] which results in increased macrophage migration, in Testis (PMID 28119612)
- Polydeoxyribonucleotides inhibits the reaction [[Cadmium Chloride results in increased abundance of Cadmium] which results in increased macrophage migration], in Testis (PMID 28119612)
- [Cadmium Chloride affects regulation of lysosomal membrane permeability] which affects maintenance of protein localization in organelle, in Neurons, Cell Line, Tumor (PMID 30030080)
- [[Cadmium Chloride affects regulation of lysosomal membrane permeability] which affects maintenance of protein localization in organelle] which affects the localization of CTSB protein, in Neurons, Cell Line, Tumor (PMID 30030080)
- TFE3 protein inhibits the reaction [[Cadmium Chloride affects regulation of lysosomal membrane permeability] which affects maintenance of protein localization in organelle], in Neurons, Cell Line, Tumor (PMID 30030080)
- TFE3 protein inhibits the reaction [[[Cadmium Chloride affects regulation of lysosomal membrane permeability] which affects maintenance of protein localization in organelle] which affects the localization of CTSB protein], in Neurons, Cell Line, Tumor (PMID 30030080)
- [Cadmium Chloride results in increased abundance of Cadmium] which results in decreased male gonad development, in Testis (PMID 32199951)
- [Cadmium Chloride results in increased abundance of Cadmium] which affects manganese ion homeostasis, in Lung (PMID 37022104)
- [[Cadmium Chloride results in increased abundance of Cadmium] which affects manganese ion homeostasis] which results in increased abundance of Manganese, in Lung (PMID 37022104)
- Polystyrenes inhibits the reaction [[[Cadmium Chloride results in increased abundance of Cadmium] which affects manganese ion homeostasis] which results in increased abundance of Manganese], in Lung (PMID 37022104)
- [Cadmium Chloride results in increased abundance of Cadmium] which results in decreased megakaryocyte development, in Bone Marrow (PMID 35134237)
- Cadmium Chloride results in decreased meiotic cell cycle process involved in oocyte maturation, in Oocytes (PMID 29287790)
- Cadmium Chloride results in increased membrane lipid catabolic process, in Liver (PMID 16806632)
- Cadmium Chloride results in increased membrane lipid catabolic process, in Kidney (PMID 21620867)
- Cadmium Chloride results in increased membrane lipid catabolic process, in Lung (PMID 35844137)
- Curcumin inhibits the reaction [Cadmium Chloride results in increased membrane lipid catabolic process], in Liver (PMID 16806632)
- Melatonin inhibits the reaction [Cadmium Chloride results in increased membrane lipid catabolic process], in Liver (PMID 16806632)
- Melatonin inhibits the reaction [Cadmium Chloride results in increased membrane lipid catabolic process], in Lung (PMID 35844137)
- Resveratrol inhibits the reaction [Cadmium Chloride results in increased membrane lipid catabolic process], in Liver (PMID 16806632)
- [sodium arsenite co-treated with Cadmium Chloride co-treated with lead nitrate co-treated with Mercuric Chloride co-treated with chromium trioxide co-treated with chromium trioxide co-treated with manganese chloride co-treated with ferric chloride] results in increased membrane lipid catabolic process, in Liver (PMID 39414706)
- Telmisartan inhibits the reaction [Cadmium Chloride results in increased membrane lipid catabolic process], in Kidney (PMID 21620867)
- [APOE gene polymorphism results in increased susceptibility to [Cadmium Chloride results in increased abundance of Cadmium]] which results in decreased memory (PMID 31626305)
- [Cadmium Chloride results in increased abundance of Cadmium] which affects memory (PMID 36336035)
- 1,2-bis(2-aminophenoxy)ethane N,N,N',N'-tetraacetic acid acetoxymethyl ester inhibits the reaction [Cadmium Chloride results in increased mitochondrial depolarization], in Testis, Cell Line, Transformed, Mitochondria (PMID 36731763)
- Cadmium Chloride results in increased mitochondrial depolarization, in Testis, Cell Line, Transformed, Mitochondria (PMID 36731763)
- [Cadmium Chloride results in increased abundance of Cadmium] which affects mitochondrial membrane, in Insulin-Secreting Cells, Cells, Cultured, Mitochondrial Membranes (PMID 33038468)
- [[Cadmium Chloride results in increased abundance of Cadmium] which affects mitochondrial membrane] which results in decreased abundance of Arachidonic Acid, in Insulin-Secreting Cells, Cells, Cultured, Mitochondrial Membranes (PMID 33038468)
- [[Cadmium Chloride results in increased abundance of Cadmium] which affects mitochondrial membrane] which results in decreased abundance of Fatty Acids, in Insulin-Secreting Cells, Cells, Cultured, Mitochondrial Membranes (PMID 33038468)
- [[Cadmium Chloride results in increased abundance of Cadmium] which affects mitochondrial membrane] which results in decreased abundance of Palmitic Acid, in Insulin-Secreting Cells, Cells, Cultured, Mitochondrial Membranes (PMID 33038468)
- [[Cadmium Chloride results in increased abundance of Cadmium] which affects mitochondrial membrane] which results in decreased abundance of stearic acid, in Insulin-Secreting Cells, Cells, Cultured, Mitochondrial Membranes (PMID 33038468)
- [[Cadmium Chloride results in increased abundance of Cadmium] which affects mitochondrial membrane] which results in increased abundance of Docosahexaenoic Acids, in Insulin-Secreting Cells, Cells, Cultured, Mitochondrial Membranes (PMID 33038468)
- [[Cadmium Chloride results in increased abundance of Cadmium] which affects mitochondrial membrane] which results in increased abundance of Linoleic Acid, in Insulin-Secreting Cells, Cells, Cultured, Mitochondrial Membranes (PMID 33038468)
- [[Cadmium Chloride results in increased abundance of Cadmium] which affects mitochondrial membrane] which results in increased abundance of Oleic Acid, in Insulin-Secreting Cells, Cells, Cultured, Mitochondrial Membranes (PMID 33038468)
- [[Cadmium Chloride results in increased abundance of Cadmium] which affects mitochondrial membrane] which results in increased abundance of palmitoleic acid, in Insulin-Secreting Cells, Cells, Cultured, Mitochondrial Membranes (PMID 33038468)
- [Cadmium Chloride results in increased abundance of Cadmium] which affects mitochondrial membrane organization, in Insulin-Secreting Cells, Cells, Cultured, Mitochondrial Membranes (PMID 33038468)
- [[Cadmium Chloride results in increased abundance of Cadmium] which affects mitochondrial membrane organization] which results in increased potassium ion transport, in Insulin-Secreting Cells, Cells, Cultured, Mitochondrial Membranes (PMID 33038468)
- [[Cadmium Chloride results in increased abundance of Cadmium] which affects mitochondrial membrane organization] which results in increased proton transmembrane transport, in Insulin-Secreting Cells, Cells, Cultured, Mitochondrial Membranes (PMID 33038468)
- 1,2-bis(2-aminophenoxy)ethane N,N,N',N'-tetraacetic acid acetoxymethyl ester inhibits the reaction [[Cadmium Chloride results in increased abundance of Cadmium] which affects mitochondrion localization], in Cerebral Cortex, Neurons, Cells, Cultured, Mitochondria (PMID 33617915)
- [Cadmium Chloride results in increased abundance of Cadmium] which affects mitochondrion localization, in Cerebral Cortex, Neurons, Cells, Cultured, Mitochondria (PMID 33617915)
- 1,2-bis(2-aminophenoxy)ethane N,N,N',N'-tetraacetic acid acetoxymethyl ester inhibits the reaction [[Cadmium Chloride results in increased abundance of Cadmium] which results in decreased mitochondrion organization], in Cerebral Cortex, Neurons, Cells, Cultured, Mitochondria (PMID 33617915)
- [[Cadmium Chloride results in increased abundance of Cadmium] which co-treated with Polystyrenes] results in decreased mitochondrion organization, in Lung, Mitochondria (PMID 37022104)
- [Cadmium Chloride results in increased abundance of Cadmium] which results in decreased mitochondrion organization, in Neurons, Cell Line, Tumor (PMID 30614199)
- [Cadmium Chloride results in increased abundance of Cadmium] which results in decreased mitochondrion organization, in Cerebral Cortex, Neurons, Cells, Cultured, Mitochondria (PMID 33617915)
- [Cadmium Chloride results in increased abundance of Cadmium] which results in decreased mitochondrion organization, in Liver, Cell Line, Mitochondria (PMID 34952138)
- [Cadmium Chloride results in increased abundance of Cadmium] which results in decreased mitochondrion organization, in Liver, Mitochondria (PMID 34952138)
- [Cadmium Chloride results in increased abundance of Cadmium] which results in decreased mitochondrion organization, in Lung, Mitochondria (PMID 37022104)
- [[Cadmium Chloride results in increased abundance of Cadmium] which results in increased negative regulation of mitotic cell cycle] which results in increased mitotic G1 phase, in Neural Stem Cells, Cells, Cultured (PMID 31614173)
- [[Cadmium Chloride results in increased abundance of Cadmium] which results in increased negative regulation of mitotic cell cycle] which results in decreased mitotic S phase, in Neural Stem Cells, Cells, Cultured (PMID 31614173)
- [Cadmium Chloride results in increased abundance of Cadmium] which results in decreased monocyte differentiation, in Hematopoietic Stem Cells, Monocytes (PMID 29939372)
- [Cadmium Chloride results in increased abundance of Cadmium] which affects mRNA methylation, in Neurons, Cell Line, Tumor (PMID 36336035)
- [[Cadmium Chloride results in increased abundance of Cadmium] which affects mRNA methylation] which results in increased methylation of FIS1 mRNA, in Neurons, Cell Line, Tumor (PMID 36336035)
- [[[Cadmium Chloride results in increased abundance of Cadmium] which affects mRNA methylation] which results in increased methylation of FIS1 mRNA] which results in increased abundance of 6-methyladenine, in Neurons, Cell Line, Tumor (PMID 36336035)
- [Cadmium Chloride results in increased abundance of Cadmium] which results in decreased mRNA methylation, in Liver (PMID 37236586)
- [[Cadmium Chloride results in increased abundance of Cadmium] which results in decreased mRNA methylation] which results in increased abundance of 6-methyladenine, in Liver (PMID 37236586)
- [Cadmium Chloride results in increased abundance of Cadmium] which results in decreased NADH dehydrogenase (ubiquinone) activity, in Insulin-Secreting Cells, Cells, Cultured, Mitochondria (PMID 33038468)
- [Cadmium Chloride results in increased abundance of Cadmium] which results in increased necrotic cell death, in Tibia, Muscle, Skeletal (PMID 31048218)
- sodium bisulfide inhibits the reaction [[Cadmium Chloride results in increased abundance of Cadmium] which results in increased necrotic cell death], in Tibia, Muscle, Skeletal (PMID 31048218)
- [Cadmium Chloride results in increased abundance of Cadmium] which results in increased negative regulation of alkaline phosphatase activity, in Bone and Bones, Osteoblasts (PMID 35772369)
- Cadmium Chloride results in increased negative regulation of angiogenesis, in Placenta (PMID 37487938)
- [sodium arsenite co-treated with Cadmium Chloride co-treated with lead nitrate co-treated with Mercuric Chloride co-treated with chromium trioxide co-treated with chromium trioxide co-treated with manganese chloride co-treated with ferric chloride] results in increased negative regulation of catalase activity, in Liver (PMID 39414706)
- acetovanillone inhibits the reaction [[HTT gene mutant form results in increased susceptibility to Cadmium Chloride] which results in increased negative regulation of cell population proliferation], in Corpus Striatum, Neurons, Cell Line (PMID 30399392)
- Acetylcysteine inhibits the reaction [[HTT gene mutant form results in increased susceptibility to Cadmium Chloride] which results in increased negative regulation of cell population proliferation], in Corpus Striatum, Neurons, Cell Line (PMID 30399392)
